Organism: Homo sapiens

Regulation collected from pathway and interaction resources:
SHBG (Sex hormone-binding globulin) acts on [this gene product] [CellTalkDB; PMID 31857654]
5950 acts on [this gene product] [Guide2Pharma; PMID 15576628]
5951 acts on [this gene product] [Guide2Pharma; PMID 15576628]
5961 acts on [this gene product] [Guide2Pharma; PMID 15576628]
5962 acts on [this gene product] [Guide2Pharma; PMID 15576628]
6262 acts on [this gene product] [Guide2Pharma; PMID 15576628]
6322 acts on [this gene product] [Guide2Pharma; PMID 15576628]
750 acts on [this gene product] [Guide2Pharma; PMID 15576628]
9750 acts on [this gene product] [Guide2Pharma; PMID 15576628]

Intercellular roles and location: cell surface, extracellular, intracellular, plasma membrane, plasma membrane transmembrane, receptor, transmembrane

Target: GPRC6A
Identifier: Q5T6X5
Protein name: G protein-coupled receptor family C group 6 member A